Regulon: HB23 regulon
Species: Arabidopsis thaliana
Database: AGRIS AtRegNet
Regulator gene: AT5G39760, homeobox protein 23

Targets (3):
- FRA8 (AT2G28110), Exostosin family protein: direct, Taylor-Teeples et al. 2014, PMID 25533953
- IRX1 (AT4G18780), cellulose synthase family protein: direct, Taylor-Teeples et al. 2014, PMID 25533953
- AT5G60720, electron transporter, putative (Protein of unknown function, DUF547): direct, Taylor-Teeples et al. 2014, PMID 25533953
